Fatty acid metabolism        (octadecanoic acid; c18:0) in Acinetobacter baumannii AYE
Subsystem of iCN718, a genome-scale metabolic model of Acinetobacter baumannii AYE. It holds 1 reaction and 24 genes.

1. OCTDECACID
   ATP C10H12N5O13P3 + 9 Coenzyme A + 8 Flavin adenine dinucleotide oxidized + 8 Nicotinamide adenine dinucleotide + Octadecanoic acid -> 9 Acetyl-CoA + AMP C10H12N5O7P + 8 Flavin adenine dinucleotide reduced + 8 Nicotinamide adenine dinucleotide - reduced + Diphosphate  (cytosol)
   Genes: (ABAYE_RS13165 or ABAYE_RS18250) and ABAYE_RS06170 and (ABAYE_RS02695 or ABAYE_RS06455 or ABAYE_RS13170) and (ABAYE_RS07455 or ABAYE_RS12385 or ABAYE_RS17245) and (ABAYE_RS02955 or ABAYE_RS05085 or ABAYE_RS10550 or ABAYE_RS11580 or ABAYE_RS11650 or ABAYE_RS11685 or ABAYE_RS11945 or ABAYE_RS11950 or ABAYE_RS13155 or ABAYE_RS14225 or ABAYE_RS15890 or ABAYE_RS17245 or ABAYE_RS18685 or ABAYE_RS18690) and ABAYE_RS15425 and ABAYE_RS17250

Genes: ABAYE_RS13165, ABAYE_RS18250, ABAYE_RS06170, ABAYE_RS02695, ABAYE_RS06455, ABAYE_RS13170, ABAYE_RS07455, ABAYE_RS12385, ABAYE_RS17245, ABAYE_RS02955, ABAYE_RS05085, ABAYE_RS10550, ABAYE_RS11580, ABAYE_RS11650, ABAYE_RS11685, ABAYE_RS11945, ABAYE_RS11950, ABAYE_RS13155, ABAYE_RS14225, ABAYE_RS15890, ABAYE_RS18685, ABAYE_RS18690, ABAYE_RS15425, ABAYE_RS17250